Nucleotide Salvage Pathway in Escherichia coli O157:H7 str. TW14359
Subsystem of iECSP_1301, a genome-scale metabolic model of Escherichia coli O157:H7 str. TW14359. It holds 140 reactions and 77 genes.

reaction | equation | compartment | EC | gene rule | PMID
23PDE2pp: 2',3'-cyclic-nucleotide phosphodiesterase (UMP) (periplasm) | 2',3'-Cyclic UMP + H2O => 3 UMP + H+ | periplasm | 3.1.4.16 | cpdB [ECSP_5315] | -
3NTD2pp: 3'-nucleotidase (UMP) (periplasm) | 3 UMP + H2O => Phosphate + Uridine | periplasm | 3.1.3.6 | cpdB [ECSP_5315] | -
23PDE4pp: 2',3'-cyclic-nucleotide phosphodiesterase (CMP) (periplasm) | 2',3'-Cyclic CMP + H2O => 3 CMP + H+ | periplasm | 3.1.4.16 | cpdB [ECSP_5315] | -
3NTD4pp: 3'-nucleotidase (CMP) (periplasm) | 3 CMP + H2O => Cytidine + Phosphate | periplasm | 3.1.3.6 | cpdB [ECSP_5315] | -
23PDE7pp: 2',3'-cyclic-nucleotide phosphodiesterase (AMP) (periplasm) | 2',3'-Cyclic AMP + H2O => 3 AMP + H+ | periplasm | 3.1.4.16 | cpdB [ECSP_5315] | -
3NTD7pp: 3'-nucleotidase (AMP) (periplasm) | 3 AMP + H2O => Adenosine + Phosphate | periplasm | 3.1.3.6 | cpdB [ECSP_5315] | -
23PDE9pp: 2',3'-cyclic-nucleotide phosphodiesterase (GMP) (periplasm) | 2',3'-Cyclic GMP + H2O => Guanosine 3 phosphate + H+ | periplasm | 3.1.4.16 | cpdB [ECSP_5315] | -
3NTD9pp: 3'-nucleotidase (GMP) (periplasm) | Guanosine 3 phosphate + H2O => Guanosine + Phosphate | periplasm | 3.1.3.6 | cpdB [ECSP_5315] | -
ADK1: Adenylate kinase | AMP + ATP <=> 2 ADP | cytosol | 2.7.4.3 | adk [ECSP_0541] | -
ADK3: Adentylate kinase (GTP) | AMP + GTP <=> ADP + GDP | cytosol | 2.7.4.10, 2.7.4.4 | adk [ECSP_0541] | -
ADNCYC: Adenylate cyclase | ATP => CAMP + Diphosphate | cytosol | 4.6.1.1 | cyaA [ECSP_4858] | -
PDE1: 3',5'-cyclic-nucleotide phosphodiesterase | CAMP + H2O => AMP + H+ | cytosol | 3.1.4.53, 3.1.4.17 | dosP | -
ADPRDP: ADPribose diphosphatase | ADPribose + H2O => AMP + 2 H+ + Alpha-D-Ribose 5-phosphate | cytosol | 3.6.1.13 | nudE [ECSP_4346] or nudF [ECSP_4013] | -
AMPN: AMP nucleosidase | AMP + H2O => Adenine + Alpha-D-Ribose 5-phosphate | cytosol | 3.2.2.4 | amn [ECSP_2644] | -
ADD: Adenine deaminase | Adenine + H2O + H+ => Hypoxanthine + Ammonium | cytosol | 3.5.4.2 | ade [ECSP_4714] | -
HXAND: Hypoxanthine dehydrogenase | H2O + Hypoxanthine + NAD+ => H+ + NADH + Xanthine | cytosol | 1.17.1.4 | xdhA [ECSP_3836] and xdhB [ECSP_3837] and xdhC [ECSP_3838] | -
PUNP7: Purine-nucleoside phosphorylase (Xanthosine) | Phosphate + Xanthosine <=> Alpha-D-Ribose 1-phosphate + Xanthine | cytosol | 2.4.2.1, 2.4.2.- | xapA | -
PYNP2r: Pyrimidine-nucleoside phosphorylase (uracil) | Phosphate + Uridine <=> Alpha-D-Ribose 1-phosphate + Uracil | cytosol | 2.4.2.3, 2.4.2.2 | udp [ECSP_4886] | -
PUNP1: Purine-nucleoside phosphorylase (Adenosine) | Adenosine + Phosphate <=> Adenine + Alpha-D-Ribose 1-phosphate | cytosol | 2.4.2.1 | deoD [ECSP_5467] | -
ADPT: Adenine phosphoribosyltransferase | Adenine + 5-Phospho-alpha-D-ribose 1-diphosphate => AMP + Diphosphate | cytosol | 2.4.2.8, 2.4.2.7 | apt [ECSP_0536] | -
PUNP2: Purine-nucleoside phosphorylase (Deoxyadenosine) | Deoxyadenosine + Phosphate <=> 2-Deoxy-D-ribose 1-phosphate + Adenine | cytosol | 2.4.2.1 | deoD [ECSP_5467] | -
DURIPP: Deoxyuridine phosphorylase | Deoxyuridine + Phosphate <=> 2-Deoxy-D-ribose 1-phosphate + Uracil | cytosol | 2.4.2.3, 2.4.2.1, 2.4.2.4, 2.4.2.2 | deoA [ECSP_5465] or deoD [ECSP_5467] | -
PUNP4: Purine-nucleoside phosphorylase (Deoxyguanosine) | Deoxyguanosine + Phosphate <=> 2-Deoxy-D-ribose 1-phosphate + Guanine | cytosol | 2.4.2.1, 2.4.2.4 | deoD [ECSP_5467] | -
PUNP6: Purine-nucleoside phosphorylase (Deoxyinosine) | Deoxyinosine + Phosphate <=> 2-Deoxy-D-ribose 1-phosphate + Hypoxanthine | cytosol | 2.4.2.1, 2.4.2.4 | deoD [ECSP_5467] | -
TMDPP: Thymidine phosphorylase | Phosphate + Thymidine <=> 2-Deoxy-D-ribose 1-phosphate + Thymine | cytosol | 2.4.2.4, 2.4.2.2 | deoA [ECSP_5465] | -
HXPRT: Hypoxanthine phosphoribosyltransferase (Hypoxanthine) | Hypoxanthine + 5-Phospho-alpha-D-ribose 1-diphosphate => IMP + Diphosphate | cytosol | 2.4.2.8 | gpt [ECSP_0272] or hpt [ECSP_0126] | -
NTD11: 5'-nucleotidase (IMP) | H2O + IMP => Inosine + Phosphate | cytosol | 3.1.3.5, 3.1.3.99 | surE [ECSP_3692] | -
INSH: Inosine hydrolase | H2O + Inosine => Hypoxanthine + D-Ribose | cytosol | 3.2.2.8, 3.2.2.2, 3.2.2.1 | rihC [ECSP_0031] | -
PUNP5: Purine-nucleoside phosphorylase (Inosine) | Inosine + Phosphate <=> Hypoxanthine + Alpha-D-Ribose 1-phosphate | cytosol | 2.4.2.15, 2.4.2.1 | deoD [ECSP_5467] | -
PUNP3: Purine-nucleoside phosphorylase (Guanosine) | Guanosine + Phosphate <=> Guanine + Alpha-D-Ribose 1-phosphate | cytosol | 2.4.2.15, 2.4.2.1 | deoD [ECSP_5467] | -
GUAD: Guanine deaminase | Guanine + H2O + H+ => Ammonium + Xanthine | cytosol | 3.5.4.3 | guaD [ECSP_3853] | -
XAND: Xanthine dehydrogenase | H2O + NAD+ + Xanthine => H+ + NADH + Urate | cytosol | 1.17.1.4 | xdhA [ECSP_3836] and xdhB [ECSP_3837] and xdhC [ECSP_3838] | -
XPPT: Xanthine phosphoribosyltransferase | 5-Phospho-alpha-D-ribose 1-diphosphate + Xanthine => Diphosphate + Xanthosine 5'-phosphate | cytosol | 2.4.2.8, 2.4.2.22 | gpt [ECSP_0272] | -
NTD10: 5'-nucleotidase (XMP) | H2O + Xanthosine 5'-phosphate => Phosphate + Xanthosine | cytosol | 3.1.3.5 | surE [ECSP_3692] | -
XTSNH: Xanthosine hydrolase | H2O + Xanthosine => D-Ribose + Xanthine | cytosol | 3.2.2.1 | rihC [ECSP_0031] | -
GUAPRT: Guanine phosphoribosyltransferase | Guanine + 5-Phospho-alpha-D-ribose 1-diphosphate => GMP + Diphosphate | cytosol | 2.4.2.8, 2.4.2.7, 2.4.2.22 | gpt [ECSP_0272] or hpt [ECSP_0126] | -
GK1: Guanylate kinase (GMP:ATP) | ATP + GMP <=> ADP + GDP | cytosol | 2.7.4.8 | gmk [ECSP_4642] | -
NTD9: 5'-nucleotidase (GMP) | GMP + H2O => Guanosine + Phosphate | cytosol | 3.1.3.5 | surE [ECSP_3692] | -
GSNK: Guanosine kinase | ATP + Guanosine => ADP + GMP + H+ | cytosol | 2.7.1.73 | gsk [ECSP_0544] | -
INSK: Insosine kinase | ATP + Inosine => ADP + H+ + IMP | cytosol | 2.7.1.73 | gsk [ECSP_0544] | -
DURADx: Dihydrouracil dehydrogenase (NAD) | 5,6-dihydrouracil + NAD+ <=> H+ + NADH + Uracil | cytosol | 1.3.1.1 | yeiA [ECSP_3025] and yeiT [ECSP_3024] | -
PYROX: Pyrimidine oxygenase | H+ + NADH + O2 + Uracil => NAD+ + Ureidoacrylate peracid | cytosol | - | ECSP_1181 and ECSP_1176 | -
URACPAH: Peroxyureidoacrylate hydrolase | H2O + Ureidoacrylate peracid => Carbamate + H+ + Peroxyaminoacrylate | cytosol | 3.5.1.110 | ECSP_1180 | -
CBMD: Carbamate deaminase | Carbamate + 2 H+ => CO2 + Ammonium | cytosol | 4.2.1.104, 3.5.1.110 | none (spontaneous) | -
POAACR: Peroxyaminoacrylate reductase | NADH + Peroxyaminoacrylate => 3-Aminoacrylate + H2O + NAD+ | cytosol | - | ECSP_1179 | -
3AMACHYD: 3-aminoacrylate hydrolase | 3-Aminoacrylate + H2O + H+ => Malonate semialdehyde + Ammonium | cytosol | 3.5.1.- | ECSP_1178 | -
MSAR: Malonic semialdehyde reductase | H+ + Malonate semialdehyde + NADPH => 3-Hydroxypropanoate + NADP+ | cytosol | 1.1.1.298, 1.1.1.- | ECSP_1177 or ydfG [ECSP_2026] | -
UPPRT: Uracil phosphoribosyltransferase | 5-Phospho-alpha-D-ribose 1-diphosphate + Uracil => Diphosphate + UMP | cytosol | 2.4.2.9 | upp [ECSP_3437] | -
NTD2: 5'-nucleotidase (UMP) | H2O + UMP => Phosphate + Uridine | cytosol | 3.1.3.5 | surE [ECSP_3692] or yjjG [ECSP_5456] | -
URIK2: Uridine kinase (GTP:Uridine) | GTP + Uridine => GDP + H+ + UMP | cytosol | 2.7.1.48 | udk [ECSP_2823] | -
UMPK: UMP kinase | ATP + UMP <=> ADP + UDP | cytosol | 2.7.4.4, 2.7.4.22, 2.7.4.14 | cmk [ECSP_1014] or pyrH [ECSP_0170] | -
AP4AS: Ap4A synthetase | 2 ATP + H+ => P1,P4-Bis(5'-adenosyl) tetraphosphate + Diphosphate | cytosol | 2.7.7 | lysS [ECSP_3859] | -
AP4AH: Ap4A hydrolase | P1,P4-Bis(5'-adenosyl) tetraphosphate + H2O => 2 ADP + 2 H+ | cytosol | 3.6.1.41 | apaH [ECSP_0054] | -
AP5AH: Ap5A hydrolase | P1,P5-Bis(5'-adenosyl) pentaphosphate + H2O => ADP + ATP + 2 H+ | cytosol | 3.6.1.61 | apaH [ECSP_0054] | -
ATPHs: ATP amine hydrolysis (spontaneous) | ATP + H2O + H+ => ITP + Ammonium | cytosol | 3.5.4.17, 3.5.4.18 | none (spontaneous) | -
ADK4: Adentylate kinase (ITP) | AMP + ITP <=> ADP + IDP | cytosol | - | adk [ECSP_0541] | -
NTPP9: Nucleoside triphosphate pyrophosphorylase (itp) | H2O + ITP => H+ + IMP + Diphosphate | cytosol | 3.6.1.8, 3.6.1.-, 3.6.1.9 | yggV [ECSP_3925] | -
NTP10: Nucleoside-triphosphatase (ITP) | H2O + ITP => H+ + IDP + Phosphate | cytosol | 3.6.1.5 | rsgA [ECSP_5261] or yjjX [ECSP_5477] | -
CMPN: CMP nucleosidase | CMP + H2O => Cytosine + Alpha-D-Ribose 5-phosphate | cytosol | 3.2.2.10 | - | -
CSND: Cytosine deaminase | Cytosine + H2O + H+ => Ammonium + Uracil | cytosol | 3.5.4.1 | codA [ECSP_0399] | -
CYTK1: Cytidylate kinase (CMP) | ATP + CMP <=> ADP + CDP | cytosol | 2.7.4.25, 2.7.4.14 | cmk [ECSP_1014] | -
NDPK3: Nucleoside-diphosphate kinase (ATP:CDP) | ATP + CDP <=> ADP + CTP | cytosol | 2.7.4.6 | ndk [ECSP_3458] or adk [ECSP_0541] | -
NTP5: Nucleoside-triphosphatase (CTP) | CTP + H2O => CDP + H+ + Phosphate | cytosol | 3.6.1.5, 3.6.1.15 | rsgA [ECSP_5261] | -
RNDR3: Ribonucleoside-diphosphate reductase (CDP) | CDP + Reduced thioredoxin => DCDP + H2O + Oxidized thioredoxin | cytosol | 1.17.4.1 | ((nrdA [ECSP_3107] and nrdB [ECSP_3108]) and trxA [ECSP_4829]) or ((nrdA [ECSP_3107] and nrdB [ECSP_3108]) and trxC [ECSP_3529]) | -
CYTK2: Cytidylate kinase (dCMP) | ATP + DCMP <=> ADP + DCDP | cytosol | 2.7.4.13, 2.7.4.14, 2.7.4.25 | cmk [ECSP_1014] | -
NDPK7: Nucleoside-diphosphate kinase (ATP:dCDP) | ATP + DCDP <=> ADP + DCTP | cytosol | 2.7.4.6 | adk [ECSP_0541] or ndk [ECSP_3458] | -
DCTPD: DCTP deaminase | DCTP + H2O + H+ => DUTP + Ammonium | cytosol | 3.5.4.13 | dcd [ECSP_2822] | -
DUTPDP: DUTP diphosphatase | DUTP + H2O => DUMP + H+ + Diphosphate | cytosol | 3.6.1.-, 3.6.1.23, 3.6.1.9 | dut [ECSP_4634] or yfaO [ECSP_3128] | -
NTD1: 5'-nucleotidase (dUMP) | DUMP + H2O => Deoxyuridine + Phosphate | cytosol | 3.1.3.5, 3.1.3.89 | yfbR [ECSP_3165] or surE [ECSP_3692] or yjjG [ECSP_5456] | -
DURIK1: Deoxyuridine kinase (ATP:Deoxyuridine) | ATP + Deoxyuridine => ADP + DUMP + H+ | cytosol | 2.7.1.145, 2.7.1.21 | tdk [ECSP_1630] | -
TMDS: Thymidylate synthase | DUMP + 5,10-Methylenetetrahydrofolate => 7,8-Dihydrofolate + DTMP | cytosol | 2.1.1.45 | thyA [ECSP_3779] | -
DTMPK: DTMP kinase | ATP + DTMP <=> ADP + DTDP | cytosol | 2.7.4.13, 2.7.4.12, 2.7.4.9 | tmk [ECSP_1399] | -
NDPK4: Nucleoside-diphosphate kinase (ATP:dTDP) | ATP + DTDP <=> ADP + DTTP | cytosol | 2.7.4.6 | adk [ECSP_0541] or ndk [ECSP_3458] | -
NTPP7: Nucleoside triphosphate pyrophosphorylase (dttp) | DTTP + H2O => DTMP + H+ + Diphosphate | cytosol | 3.6.1.19, 3.6.1.9 | mazG [ECSP_3733] or yfaO [ECSP_3128] | -
NTD5: 5'-nucleotidase (dTMP) | DTMP + H2O => Phosphate + Thymidine | cytosol | 3.1.3.35, 3.1.3.89, 3.1.3.5 | yfbR [ECSP_3165] or surE [ECSP_3692] or yjjG [ECSP_5456] | -
TMDK1: Thymidine kinase (ATP:thymidine) | ATP + Thymidine => ADP + DTMP + H+ | cytosol | 2.7.1.145, 2.7.1.21 | tdk [ECSP_1630] | -
URIDK2r: Uridylate kinase (dUMP) | ATP + DUMP <=> ADP + DUDP | cytosol | 2.7.4.13, 2.7.4.4, 2.7.4.9 | pyrH [ECSP_0170] | -
NDPK6: Nucleoside-diphosphate kinase (ATP:dUDP) | ATP + DUDP <=> ADP + DUTP | cytosol | 2.7.4.6 | ndk [ECSP_3458] or adk [ECSP_0541] | -
NTPP3: Nucleoside triphosphate pyrophosphorylase (dctp) | DCTP + H2O => DCMP + H+ + Diphosphate | cytosol | 3.6.1.9, 3.6.1.12, 3.6.1.65 | mazG [ECSP_3733] or yfaO [ECSP_3128] or nudG [ECSP_2327] | -
NTD3: 5'-nucleotidase (dCMP) | DCMP + H2O => Deoxycytidine + Phosphate | cytosol | 3.1.3.5, 3.1.3.89 | surE [ECSP_3692] or yfbR [ECSP_3165] | -
DCYTD: Deoxycytidine deaminase | Deoxycytidine + H2O + H+ => Deoxyuridine + Ammonium | cytosol | 3.5.4.5 | cdd [ECSP_3021] | -
RNDR3b: Ribonucleoside-diphosphate reductase (CDP) (glutaredoxin) | CDP + Glutaredoxin (reduced) => DCDP + Glutaredoxin (oxidized) + H2O | cytosol | - | (grxA [ECSP_0949] and (nrdE [ECSP_3623] and nrdF [ECSP_3624])) or (grxC [ECSP_4607] and (nrdE [ECSP_3623] and nrdF [ECSP_3624])) or (grxD [ECSP_2219] and (nrdE [ECSP_3623] and nrdF [ECSP_3624])) or (grxB [ECSP_1365] and (nrdE [ECSP_3623] and nrdF [ECSP_3624])) | -
NTPP4: Nucleoside triphosphate pyrophosphorylase (ctp) | CTP + H2O => CMP + H+ + Diphosphate | cytosol | 3.6.1.8, 3.6.1.9, 3.6.1.65 | nudG [ECSP_2327] or mazG [ECSP_3733] | -
RNTR3c2: Ribonucleoside-triphosphate reductase (CTP) (flavodoxin) | CTP + 2 Flavodoxin reduced + 2 H+ => DCTP + 2 Flavodoxin semi oxidized + H2O | cytosol | - | (fldA [ECSP_0732] and fpr [ECSP_4987] and nrdD [ECSP_5339] and nrdG [ECSP_5337]) or (fldB [ECSP_3863] and fpr [ECSP_4987] and nrdD [ECSP_5339] and nrdG [ECSP_5337]) or (fldA [ECSP_0732] and nrdD [ECSP_5339]) or (fldB [ECSP_3863] and nrdD [ECSP_5339]) | -
GTPHs: GTP amine hydrolysis (spontaneous) | GTP + H2O + H+ => Ammonium + XTP | cytosol | - | none (spontaneous) | -
NTPP11: Nucleoside triphosphate pyrophosphorylase (xtp) | H2O + XTP => H+ + Diphosphate + Xanthosine 5'-phosphate | cytosol | 3.6.1.66, 3.6.1.- | yggV [ECSP_3925] | -
NTP12: Nucleoside-triphosphatase (XTP) | H2O + XTP => H+ + Phosphate + XDP | cytosol | 3.6.1 | yjjX [ECSP_5477] | -
GUACYC: Guanylate cyclase | GTP => 3',5'-Cyclic GMP + Diphosphate | cytosol | 4.6.1.2, 4.6.1.1 | - | -
PDE4: 3',5'-cyclic-nucleotide phosphodiesterase | 3',5'-Cyclic GMP + H2O => GMP + H+ | cytosol | 3.1.4.35, 3.1.4.17 | dosP | -
GP4GH: Gp4G hydrolase | P1,P4-Bis(5'-guanosyl) tetraphosphate + H2O => 2 GDP + 2 H+ | cytosol | - | apaH [ECSP_0054] | -
NTP3: Nucleoside-triphosphatase (GTP) | GTP + H2O => GDP + H+ + Phosphate | cytosol | 3.6.1.5, 3.6.5.5, 3.6.1.15, 3.6.5.3, 3.6.5.1, 3.6.5.2, 3.6.5.6, 3.6.5.4 | rsgA [ECSP_5261] | -
NDPK1: Nucleoside-diphosphate kinase (ATP:GDP) | ATP + GDP <=> ADP + GTP | cytosol | 2.7.4.6 | adk [ECSP_0541] or ndk [ECSP_3458] | -
NDPK2: Nucleoside-diphosphate kinase (ATP:UDP) | ATP + UDP <=> ADP + UTP | cytosol | 2.7.4.6 | adk [ECSP_0541] or ndk [ECSP_3458] | -
NTPP8: Nucleoside triphosphate pyrophosphorylase (utp) | H2O + UTP => H+ + Diphosphate + UMP | cytosol | 3.6.1.8, 3.6.1.9 | mazG [ECSP_3733] | -
RNTR4c2: Ribonucleoside-triphosphate reductase (UTP) (flavodoxin) | 2 Flavodoxin reduced + 2 H+ + UTP => DUTP + 2 Flavodoxin semi oxidized + H2O | cytosol | - | (fldA [ECSP_0732] and fpr [ECSP_4987] and nrdD [ECSP_5339] and nrdG [ECSP_5337]) or (fldB [ECSP_3863] and fpr [ECSP_4987] and nrdD [ECSP_5339] and nrdG [ECSP_5337]) or (fldA [ECSP_0732] and nrdD [ECSP_5339]) or (fldB [ECSP_3863] and nrdD [ECSP_5339]) | -
NTP3pp: Nucleoside-triphosphatase (GTP) (periplasm) | GTP + H2O => GDP + H+ + Phosphate | periplasm | 3.6.1.5, 3.6.5.5, 3.6.1.15, 3.6.5.3, 3.6.5.1, 3.6.5.2, 3.6.5.6, 3.6.5.4 | appA [ECSP_1149] | -
NTPP2: Nucleoside triphosphate pyrophosphorylase (gtp) | GTP + H2O => GMP + H+ + Diphosphate | cytosol | 3.6.1.8, 3.6.1.-, 3.6.1.9 | mutT [ECSP_0102] or mazG [ECSP_3733] | -
NTPP6: Nucleoside triphosphate pyrophosphorylase (atp) | ATP + H2O => AMP + H+ + Diphosphate | cytosol | 3.6.1.8, 3.6.1.9 | mazG [ECSP_3733] | -
NTPTP2: Nucleoside triphosphate tripolyhydrolase | GTP + H2O => Guanosine + Inorganic triphosphate | cytosol | - | dgt [ECSP_0161] | -
NNATr: Nicotinate-nucleotide adenylyltransferase | ATP + H+ + Nicotinate D-ribonucleotide <=> Deamino-NAD+ + Diphosphate | cytosol | 2.7.7.18, 2.7.7.1 | nadD [ECSP_0692] | -
NTD10pp: 5'-nucleotidase (XMP) | H2O + Xanthosine 5'-phosphate => Phosphate + Xanthosine | periplasm | 3.1.3.5 | ushA [ECSP_0547] or aphA [ECSP_5152] | -
NTD11pp: 5'-nucleotidase (IMP) | H2O + IMP => Inosine + Phosphate | periplasm | 3.1.3.5, 3.1.3.99 | ushA [ECSP_0547] or aphA [ECSP_5152] | -
NTD12pp: 5'-nucleotidase (dIMP) (periplasm) | DIMP C10H12N4O7P + H2O => Deoxyinosine + Phosphate | periplasm | - | ushA [ECSP_0547] or aphA [ECSP_5152] | -
NTD1pp: 5'-nucleotidase (dUMP) | DUMP + H2O => Deoxyuridine + Phosphate | periplasm | 3.1.3.5, 3.1.3.89 | ushA [ECSP_0547] or aphA [ECSP_5152] | -
NTD2pp: 5'-nucleotidase (UMP) | H2O + UMP => Phosphate + Uridine | periplasm | 3.1.3.5 | ushA [ECSP_0547] or aphA [ECSP_5152] | -
NTD3pp: 5'-nucleotidase (dCMP) | DCMP + H2O => Deoxycytidine + Phosphate | periplasm | 3.1.3.5, 3.1.3.89 | ushA [ECSP_0547] or aphA [ECSP_5152] | -
NTD4: 5'-nucleotidase (CMP) | CMP + H2O => Cytidine + Phosphate | cytosol | 3.1.3.5, 3.1.3.91 | surE [ECSP_3692] | -
CYTD: Cytidine deaminase | Cytidine + H2O + H+ => Ammonium + Uridine | cytosol | 3.5.4.5 | cdd [ECSP_3021] | -
CYTDK2: Cytidine kinase (GTP) | Cytidine + GTP => CMP + GDP + H+ | cytosol | 2.7.1.48, 2.7.1.213 | udk [ECSP_2823] | -
RNDR1: Ribonucleoside-diphosphate reductase (ADP) | ADP + Reduced thioredoxin => DADP + H2O + Oxidized thioredoxin | cytosol | 1.17.4.1 | ((nrdA [ECSP_3107] and nrdB [ECSP_3108]) and trxC [ECSP_3529]) or ((nrdA [ECSP_3107] and nrdB [ECSP_3108]) and trxA [ECSP_4829]) | -
DADK_copy1: Deoxyadenylate kinase | ATP + DAMP <=> ADP + DADP | cytosol | 2.7.4.11, 2.7.4.13, 2.7.4.3 | adk [ECSP_0541] | -
NDPK8: Nucleoside-diphosphate kinase (ATP:dADP) | ATP + DADP <=> ADP + DATP | cytosol | 2.7.4.6 | adk [ECSP_0541] or ndk [ECSP_3458] | -
DATPHs: DATP amine hydrolysis (spontaneous) | DATP + H2O + H+ => DITP(4-) + Ammonium | cytosol | - | none (spontaneous) | -
NTPP10: Nucleoside triphosphate pyrophosphorylase (ditp) | DITP(4-) + H2O => DIMP C10H12N4O7P + H+ + Diphosphate | cytosol | 3.6.1.66, 3.6.1.- | yggV [ECSP_3925] | -
NTD12: 5'-nucleotidase (dIMP) | DIMP C10H12N4O7P + H2O => Deoxyinosine + Phosphate | cytosol | - | yfbR [ECSP_3165] or surE [ECSP_3692] | -
NTP11: Nucleoside-triphosphatase (dITP) | DITP(4-) + H2O => DIDP; 2'-deoxyinosine-5'-diphosphate(3-) + H+ + Phosphate | cytosol | - | yjjX [ECSP_5477] | -
NTPP5: Nucleoside triphosphate pyrophosphorylase (datp) | DATP + H2O => DAMP + H+ + Diphosphate | cytosol | 3.6.1.19, 3.6.1.9 | mazG [ECSP_3733] or nudB [ECSP_2439] | -
NTD6: 5'-nucleotidase (dAMP) | DAMP + H2O => Deoxyadenosine + Phosphate | cytosol | 3.1.3.5, 3.1.3.89 | yfbR [ECSP_3165] or surE [ECSP_3692] | -
DADA: Deoxyadenosine deaminase | Deoxyadenosine + H2O + H+ => Deoxyinosine + Ammonium | cytosol | 3.5.4.4 | add [ECSP_2187] | -
NTD4pp: 5'-nucleotidase (CMP) | CMP + H2O => Cytidine + Phosphate | periplasm | 3.1.3.5, 3.1.3.91 | ushA [ECSP_0547] or aphA [ECSP_5152] | -
RNDR1b: Ribonucleoside-diphosphate reductase (ADP) (glutaredoxin) | ADP + Glutaredoxin (reduced) => DADP + Glutaredoxin (oxidized) + H2O | cytosol | - | (grxB [ECSP_1365] and (nrdE [ECSP_3623] and nrdF [ECSP_3624])) or (grxC [ECSP_4607] and (nrdE [ECSP_3623] and nrdF [ECSP_3624])) or (grxD [ECSP_2219] and (nrdE [ECSP_3623] and nrdF [ECSP_3624])) or (grxA [ECSP_0949] and (nrdE [ECSP_3623] and nrdF [ECSP_3624])) | -
RNDR2: Ribonucleoside-diphosphate reductase (GDP) | GDP + Reduced thioredoxin => DGDP + H2O + Oxidized thioredoxin | cytosol | 1.17.4.1 | ((nrdA [ECSP_3107] and nrdB [ECSP_3108]) and trxA [ECSP_4829]) or ((nrdA [ECSP_3107] and nrdB [ECSP_3108]) and trxC [ECSP_3529]) | -
DGK1: Deoxyguanylate kinase (dGMP:ATP) | ATP + DGMP <=> ADP + DGDP | cytosol | 2.7.4.13, 2.7.4.12, 2.7.4.8 | gmk [ECSP_4642] | -
NDPK5: Nucleoside-diphosphate kinase (ATP:dGDP) | ATP + DGDP <=> ADP + DGTP | cytosol | 2.7.4.6 | adk [ECSP_0541] or ndk [ECSP_3458] | -
NTPP1: Nucleoside triphosphate pyrophosphorylase (dgtp) | DGTP + H2O => DGMP + H+ + Diphosphate | cytosol | 3.6.1.-, 3.6.1.19, 3.6.1.9 | mutT [ECSP_0102] or mazG [ECSP_3733] | -
NTD8: 5'-nucleotidase (dGMP) | DGMP + H2O => Deoxyguanosine + Phosphate | cytosol | 3.1.3.5, 3.1.3.89 | yfbR [ECSP_3165] or surE [ECSP_3692] | -
NTPTP1: Nucleoside triphosphate tripolyhydrolase | DGTP + H2O => Deoxyguanosine + Inorganic triphosphate | cytosol | 3.1.5.1 | dgt [ECSP_0161] | -
RNDR2b: Ribonucleoside-diphosphate reductase (GDP) (glutaredoxin) | GDP + Glutaredoxin (reduced) => DGDP + Glutaredoxin (oxidized) + H2O | cytosol | - | (grxA [ECSP_0949] and (nrdE [ECSP_3623] and nrdF [ECSP_3624])) or (grxC [ECSP_4607] and (nrdE [ECSP_3623] and nrdF [ECSP_3624])) or (grxB [ECSP_1365] and (nrdE [ECSP_3623] and nrdF [ECSP_3624])) or (grxD [ECSP_2219] and (nrdE [ECSP_3623] and nrdF [ECSP_3624])) | -
RNDR4: Ribonucleoside-diphosphate reductase (UDP) | Reduced thioredoxin + UDP => DUDP + H2O + Oxidized thioredoxin | cytosol | 1.17.4.1 | ((nrdA [ECSP_3107] and nrdB [ECSP_3108]) and trxA [ECSP_4829]) or ((nrdA [ECSP_3107] and nrdB [ECSP_3108]) and trxC [ECSP_3529]) | -
RNDR4b: Ribonucleoside-diphosphate reductase (UDP) (glutaredoxin) | Glutaredoxin (reduced) + UDP => DUDP + Glutaredoxin (oxidized) + H2O | cytosol | - | (grxA [ECSP_0949] and (nrdE [ECSP_3623] and nrdF [ECSP_3624])) or (grxB [ECSP_1365] and (nrdE [ECSP_3623] and nrdF [ECSP_3624])) or (grxC [ECSP_4607] and (nrdE [ECSP_3623] and nrdF [ECSP_3624])) or (grxD [ECSP_2219] and (nrdE [ECSP_3623] and nrdF [ECSP_3624])) | -
NTD5pp: 5'-nucleotidase (dTMP) | DTMP + H2O => Phosphate + Thymidine | periplasm | 3.1.3.35, 3.1.3.89, 3.1.3.5 | ushA [ECSP_0547] or aphA [ECSP_5152] | -
RNTR1c2: Ribonucleoside-triphosphate reductase (ATP) (flavodoxin) | ATP + 2 Flavodoxin reduced + 2 H+ => DATP + 2 Flavodoxin semi oxidized + H2O | cytosol | - | (fldA [ECSP_0732] and fpr [ECSP_4987] and nrdD [ECSP_5339] and nrdG [ECSP_5337]) or (fldB [ECSP_3863] and fpr [ECSP_4987] and nrdD [ECSP_5339] and nrdG [ECSP_5337]) or (fldA [ECSP_0732] and nrdD [ECSP_5339]) or (fldB [ECSP_3863] and nrdD [ECSP_5339]) | -
RNTR2c2: Ribonucleoside-triphosphate reductase (GTP) (flavodoxin) | 2 Flavodoxin reduced + GTP + 2 H+ => DGTP + 2 Flavodoxin semi oxidized + H2O | cytosol | - | (fldA [ECSP_0732] and fpr [ECSP_4987] and nrdD [ECSP_5339] and nrdG [ECSP_5337]) or (fldB [ECSP_3863] and fpr [ECSP_4987] and nrdD [ECSP_5339] and nrdG [ECSP_5337]) or (fldA [ECSP_0732] and nrdD [ECSP_5339]) or (fldB [ECSP_3863] and nrdD [ECSP_5339]) | -
NTD6pp: 5'-nucleotidase (dAMP) | DAMP + H2O => Deoxyadenosine + Phosphate | periplasm | 3.1.3.5, 3.1.3.89 | ushA [ECSP_0547] or aphA [ECSP_5152] | -
NTD7: 5'-nucleotidase (AMP) | AMP + H2O => Adenosine + Phosphate | cytosol | 3.1.3.5 | surE [ECSP_3692] | -
ADA: Adenosine deaminase | Adenosine + H2O + H+ => Inosine + Ammonium | cytosol | 3.5.4.4 | add [ECSP_2187] | -
ADNK1: Adenosine kinase | Adenosine + ATP => ADP + AMP + H+ | cytosol | 2.7.1.74, 2.7.1.20 | adk [ECSP_0541] | -
NTD7pp: 5'-nucleotidase (AMP) | AMP + H2O => Adenosine + Phosphate | periplasm | 3.1.3.5 | ushA [ECSP_0547] or aphA [ECSP_5152] | -
NTD8pp: 5'-nucleotidase (dGMP) | DGMP + H2O => Deoxyguanosine + Phosphate | periplasm | 3.1.3.5, 3.1.3.89 | ushA [ECSP_0547] or aphA [ECSP_5152] | -
NTD9pp: 5'-nucleotidase (GMP) | GMP + H2O => Guanosine + Phosphate | periplasm | 3.1.3.5 | ushA [ECSP_0547] or aphA [ECSP_5152] | -